Nct1 (MGI:MGI:3775246)
Organism: Mus musculus
Type: Gene Ontology causal activity model

Annotated activities:
- Nct1 has no recorded molecular function [no data found: GO_REF:0000015]
- Nct1 has no recorded biological process [no data found: GO_REF:0000015]
Other statements:
- Nct1 (located in cytoplasm (part of spermatocyte; part of testis)) [direct assay: PMID 15987823]
- Nct1 (located in nucleus (part of spermatocyte; part of testis)) [direct assay: PMID 15987823]